Tubocurarine
Gallus gallus, Comparative Toxicogenomics Database, MeSH D014403

Tubocurarine results in decreased expression of mRNA:
- ATRNL1, CAPRIN2, CD99L2, COL3A1, DKK2, EDIL3, GDPD4, LRRTM3, MMEL1, PNOC, SLITRK1 (PMID 19728367)
- PENK (PMID 7798381)

Tubocurarine results in increased expression of mRNA:
- CD99, CNTN5, DSCAM, LSAMP, OLFML2B, RELN (PMID 19728367)

Tubocurarine results in decreased activity of protein:
- KCNN2 (PMID 15868189)

Interactions in context:
- Tubocurarine binds to and results in decreased activity of [CHRNA2 protein binds to CHRNA5 protein binds to CHRNB2 protein] (PMID 10908297)
- Tubocurarine binds to and results in decreased activity of [CHRNA4 protein binds to CHRNB2 protein] (PMID 10908297)
